Ligand: SLC6A1+GAD2
Organism: Homo sapiens

Receptors in cell-cell communication lists:
GABBR1 (Gamma-aminobutyric acid type B receptor subunit 1): listed by CellChatDB v2; GABA-B signalling; non-protein signaling; PMID 32871173, 30541966
GABBR2 (Gamma-aminobutyric acid type B receptor subunit 2): listed by CellChatDB v2; GABA-B signalling; non-protein signaling; PMID 32871173, 30541966
GABRA1+GABRB2: listed by CellChatDB v2; GABA-A signalling; non-protein signaling; PMID 34417930, 23038269
GABRA1+GABRB2+GABRD: listed by CellChatDB v2; GABA-A signalling; non-protein signaling; PMID 34417930, 23038269
GABRA1+GABRB2+GABRG2: listed by CellChatDB v2; GABA-A signalling; non-protein signaling; PMID 34417930, 23038269
GABRA1+GABRB3: listed by CellChatDB v2; GABA-A signalling; non-protein signaling; PMID 34417930, 23038269
GABRA1+GABRB3+GABRG2: listed by CellChatDB v2; GABA-A signalling; non-protein signaling; PMID 34417930, 23038269
GABRA2+GABRB3+GABRG2: listed by CellChatDB v2; GABA-A signalling; non-protein signaling; PMID 34417930, 23038269
GABRA3+GABRB3+GABRE: listed by CellChatDB v2; GABA-A signalling; non-protein signaling; PMID 34417930, 23038269
GABRA3+GABRB3+GABRG2: listed by CellChatDB v2; GABA-A signalling; non-protein signaling; PMID 34417930, 23038269
GABRA3+GABRB3+GABRQ: listed by CellChatDB v2; GABA-A signalling; non-protein signaling; PMID 34417930, 23038269
GABRA4+GABRB2+GABRD: listed by CellChatDB v2; GABA-A signalling; non-protein signaling; PMID 34417930, 23038269
GABRA4+GABRB3+GABRD: listed by CellChatDB v2; GABA-A signalling; non-protein signaling; PMID 34417930, 23038269
GABRA4+GABRB3+GABRG2: listed by CellChatDB v2; GABA-A signalling; non-protein signaling; PMID 34417930, 23038269
GABRA5+GABRB3+GABRG2: listed by CellChatDB v2; GABA-A signalling; non-protein signaling; PMID 34417930, 23038269
GABRA6+GABRB3+GABRD: listed by CellChatDB v2; GABA-A signalling; non-protein signaling; PMID 34417930, 23038269
GABRA6+GABRB3+GABRG2: listed by CellChatDB v2; GABA-A signalling; non-protein signaling; PMID 34417930, 23038269